Left side:
- epierythrostominol (inside): CHEBI:194116; formula C17H18O8, charge 0; SMILES COc1cc(O)c2c(c1O)C(=O)C1=C(C2=O)[C@@H](O)C[C@H](CC(C)O)O1
Right side:
- epierythrostominol (outside): CHEBI:194116; formula C17H18O8, charge 0; SMILES COc1cc(O)c2c(c1O)C(=O)C1=C(C2=O)[C@@H](O)C[C@H](CC(C)O)O1
Reaction SMILES (left to right): COC1=C(\O)C2=C(C(=O)C3=C(O[C@@H](CC(C)O)C[C@@H]3O)C2=O)/C(O)=C\1>>COC1=C(\O)C2=C(C(=O)C3=C(O[C@@H](CC(C)O)C[C@@H]3O)C2=O)/C(O)=C\1
Status: approved, transport across a membrane, chemically balanced.

Enzymes curated in Swiss-Prot (1 proteins, 1 organisms):
- Ophiocordyceps sp. (strain BCC 1869) (Entomopathogenic fungus): MFS1, MFS-type transporter 1 (A0A0C4VYV1; experimental; PMID:26193948)

Literature: PMID:26193948

These participants make up RHEA:74995: epierythrostominol(in) = epierythrostominol(out)
